MNXR129382: 2-oxoaldehyde dehydrogenase (NAD(+))

Reaction: NADH + 2 H(+) + glyoxylate = glyoxal + NAD(+) + H2O
Mass and charge balanced.
Compounds:
- NADH (MNXM10; chebi:57945), C21H27N7O14P2, charge -2, SMILES NC(=O)C1=CN([C@@H]2O[C@H](COP(=O)([O-])OP(=O)([O-])OC[C@H]3O[C@@H](N4C=NC5=C4N=CN=C5N)[C@H](O)[C@@H]3O)[C@@H](O)[C@H]2O)C=CC1
- H(+) (MNXM1; mnx:PROTON), H, charge 1, SMILES [H+]
- glyoxylate (MNXM69; chebi:36655), C2HO3, charge -1, SMILES O=CC(=O)[O-]
- glyoxal (MNXM11726; chebi:34779), C2H2O2, charge 0, SMILES O=CC=O
- NAD(+) (MNXM8; chebi:57540), C21H26N7O14P2, charge -1, SMILES NC(=O)C1=CC=C[N+]([C@@H]2O[C@H](COP(=O)([O-])OP(=O)([O-])OC[C@H]3O[C@@H](N4C=NC5=C4N=CN=C5N)[C@H](O)[C@@H]3O)[C@@H](O)[C@H]2O)=C1
- H2O (WATER; mnx:WATER), H2O, charge 0, SMILES [H]O[H]
EC numbers: 1.2.1.23 (2-oxoaldehyde dehydrogenase (NAD(+)))

The same reaction in each source database:
- SABIO-RK 10038: NAD+ + H2O + Glyoxal = NADH + H+ + Glyoxylate
